microRNA: gga-miR-148a-5p
Species: Gallus gallus
Database: miRTarBase
Content: experimentally tested microRNA to target interactions; genes are those of the organism named

Repressed targets with strong evidence (1):
- PDPK1 (3-phosphoinositide dependent protein kinase 1): Luciferase reporter assay, qRT-PCR, Flow cytometry; PMID 33384993
